hexahydrosiladifenidol
organism not stated, Comparative Toxicogenomics Database, MeSH C046773

Interactions in context:
- hexahydrosiladifenidol binds to and results in decreased activity of CHRM3 protein (PMID 8028781, 8744975, 9287041)
